Pathway: ectoine biosynthesis
Organism: Phenylobacterium zucineum (strain HLK1)

Class: Amine and polyamine biosynthesis

Sub-pathway: L-ectoine from L-aspartate 4-semialdehyde
Step 3 of 3: L-ectoine synthase, gene ectC (PHZ_c1337), UniProt B4R981, EC 4.2.1.108
  (2S)-4-acetamido-2-aminobutanoate = L-ectoine + H2O [RHEA:17281]
  Function: Catalyzes the circularization of gamma-N-acetyl-alpha,gamma-diaminobutyric acid (ADABA) to ectoine (1,4,5,6-tetrahydro-2-methyl-4-pyrimidine carboxylic acid), which is an excellent osmoprotectant.
  Evidence for the pathway: by sequence model
